EC 2.7.4.1: polyphosphate kinase (BRENDA) (part 5 of 6)
Reaction: ATP + (Phosphate)n = ADP + (phosphate)n+1

Nocek, B.; Khusnutdinova, A.; Ruszkowski, M.; Flick, R.; Burda, M.; Batyrova, K.; Brown, G.; Mucha, A.; Joachimiak, A.; Berlicki, L.; Yakunin, A. Structural insights into substrate selectivity and activity of bacterial polyphosphate kinases (2018), ACS Catal., 8, 10746-10760 .
Organisms: Cytophaga hutchinsonii, Cytophaga hutchinsonii ATCC 33406, Deinococcus radiodurans, Deinococcus radiodurans ATCC 13939, Paenarthrobacter aurescens, Paenarthrobacter aurescens TC1, Sinorhizobium meliloti
Protein: A0A6N4SMB5 [Cytophaga hutchinsonii, Cytophaga hutchinsonii ATCC 33406]; DR_0132 (Q9RY20) [Deinococcus radiodurans, Deinococcus radiodurans ATCC 13939]; AAur_2811 (A1R8G0) [Paenarthrobacter aurescens, Paenarthrobacter aurescens TC1]; R00507 (Q92SA6) [Sinorhizobium meliloti]
Substrates and products: ADP + (phosphate)n+1 <=> ATP + (phosphate)n [Cytophaga hutchinsonii, Paenarthrobacter aurescens, Cytophaga hutchinsonii ATCC 33406, Paenarthrobacter aurescens TC1]; ADP + (phosphate)n+1 -> ATP + (phosphate)n [Deinococcus radiodurans, Deinococcus radiodurans ATCC 13939]; AMP + (phosphate)n+1 -> ADP + (phosphate)n [Cytophaga hutchinsonii, Deinococcus radiodurans, Paenarthrobacter aurescens, Cytophaga hutchinsonii ATCC 33406, Paenarthrobacter aurescens TC1, Deinococcus radiodurans ATCC 13939]; ATP + (phosphate)n <=> ADP + (phosphate)n+1 [Cytophaga hutchinsonii, Paenarthrobacter aurescens, Cytophaga hutchinsonii ATCC 33406, Paenarthrobacter aurescens TC1]; dADP + (phosphate)n+1 -> dATP + (phosphate)n [Cytophaga hutchinsonii, Paenarthrobacter aurescens, Cytophaga hutchinsonii ATCC 33406, Paenarthrobacter aurescens TC1]; dAMP + (phosphate)n+1 -> dADP + (phosphate)n [Cytophaga hutchinsonii, Deinococcus radiodurans, Paenarthrobacter aurescens, Deinococcus radiodurans ATCC 13939]; GDP + (phosphate)n+1 -> GTP + (phosphate)n [Cytophaga hutchinsonii, Paenarthrobacter aurescens, Cytophaga hutchinsonii ATCC 33406, Paenarthrobacter aurescens TC1]; GMP + (phosphate)n+1 -> GDP + (phosphate)n [Cytophaga hutchinsonii, Deinococcus radiodurans, Paenarthrobacter aurescens, Deinococcus radiodurans ATCC 13939]
Inhibitors (-): guanosine 5'-tetraphosphate [Cytophaga hutchinsonii, Deinococcus radiodurans, Paenarthrobacter aurescens, Sinorhizobium meliloti]
KM: 0.011 mM for (phosphate)n+1 (pH 8.0, 30°C, cosubstrate: ADP) [Paenarthrobacter aurescens]; 0.013 mM for (phosphate)n+1 (pH 8.0, 30°C, cosubstrate: ADP) [Deinococcus radiodurans]; 0.11 mM for dADP (pH 8.0, 30°C) [Paenarthrobacter aurescens]; 0.17 mM for ADP (pH 8.0, 30°C) [Paenarthrobacter aurescens]; 0.2 mM for ADP (pH 8.0, 30°C) [Deinococcus radiodurans]; 0.27 mM for AMP (pH 8.0, 30°C) [Deinococcus radiodurans]; 0.29 mM for (phosphate)n+1 (pH 8.0, 30°C, cosubstrate: ADP) [Cytophaga hutchinsonii]; 0.35 mM for ADP (pH 8.0, 30°C) [Cytophaga hutchinsonii]; 0.53 mM for dADP (pH 8.0, 30°C) [Cytophaga hutchinsonii]; 0.62 mM for AMP (pH 8.0, 30°C) [Cytophaga hutchinsonii]; 0.71 mM for dAMP (pH 8.0, 30°C) [Deinococcus radiodurans]; 0.83 mM for AMP (pH 8.0, 30°C) [Paenarthrobacter aurescens]; 1.03 mM for dAMP (pH 8.0, 30°C) [Paenarthrobacter aurescens]; 1.69 mM for dAMP (pH 8.0, 30°C) [Cytophaga hutchinsonii]; 2.71 mM for ATP (pH 8.0, 30°C) [Cytophaga hutchinsonii]; 2.74 mM for GDP (pH 8.0, 30°C) [Cytophaga hutchinsonii]; 2.88 mM for GMP (pH 8.0, 30°C) [Deinococcus radiodurans]; 3.15 mM for GMP (pH 8.0, 30°C) [Cytophaga hutchinsonii]; 8.64 mM for ATP (pH 8.0, 30°C) [Paenarthrobacter aurescens]; 17.7 mM for GMP (pH 8.0, 30°C) [Paenarthrobacter aurescens]; 39.2 mM for GDP (pH 8.0, 30°C) [Paenarthrobacter aurescens]
kcat: 0.06 s-1 for dAMP (pH 8.0, 30°C) [Deinococcus radiodurans]; 0.29 s-1 for ATP (pH 8.0, 30°C) [Cytophaga hutchinsonii]; 0.4 s-1 for ADP (pH 8.0, 30°C) [Deinococcus radiodurans]; 0.55 s-1 for dADP (pH 8.0, 30°C) [Paenarthrobacter aurescens]; 0.58 s-1 for dADP (pH 8.0, 30°C) [Cytophaga hutchinsonii]; 0.6 s-1 for dAMP (pH 8.0, 30°C) [Paenarthrobacter aurescens]; 0.8 s-1 for GMP (pH 8.0, 30°C) [Deinococcus radiodurans]; 0.97 s-1 for GMP (pH 8.0, 30°C) [Paenarthrobacter aurescens]; 2.12 s-1 for GDP (pH 8.0, 30°C) [Paenarthrobacter aurescens]; 2.77 s-1 for dAMP (pH 8.0, 30°C) [Cytophaga hutchinsonii]; 3.32 s-1 for ATP (pH 8.0, 30°C) [Paenarthrobacter aurescens]; 3.86 s-1 for GDP (pH 8.0, 30°C) [Cytophaga hutchinsonii]; 4.12 s-1 for ADP (pH 8.0, 30°C) [Paenarthrobacter aurescens]; 5.53 s-1 for (phosphate)n+1 (pH 8.0, 30°C, cosubstrate: ADP) [Paenarthrobacter aurescens]; 6.91 s-1 for GMP (pH 8.0, 30°C) [Cytophaga hutchinsonii]; 9.39 s-1 for ADP (pH 8.0, 30°C) [Cytophaga hutchinsonii]; 16.83 s-1 for AMP (pH 8.0, 30°C) [Cytophaga hutchinsonii]; 21.24 s-1 for AMP (pH 8.0, 30°C) [Paenarthrobacter aurescens]; 29.63 s-1 for (phosphate)n+1 (pH 8.0, 30°C, cosubstrate: ADP) [Cytophaga hutchinsonii]; 94.47 s-1 for AMP (pH 8.0, 30°C) [Deinococcus radiodurans]; 132 s-1 for (phosphate)n+1 (pH 8.0, 30°C, cosubstrate: ADP) [Deinococcus radiodurans]
kcat/KM: 0.1 mM-1 s-1 for ATP (pH 8.0, 30°C) [Cytophaga hutchinsonii]; 0.1 mM-1 s-1 for GDP (pH 8.0, 30°C) [Paenarthrobacter aurescens]; 0.1 mM-1 s-1 for GMP (pH 8.0, 30°C) [Paenarthrobacter aurescens]; 0.1 mM-1 s-1 for dAMP (pH 8.0, 30°C) [Deinococcus radiodurans]; 0.3 mM-1 s-1 for GMP (pH 8.0, 30°C) [Deinococcus radiodurans]; 0.4 mM-1 s-1 for ATP (pH 8.0, 30°C) [Paenarthrobacter aurescens]; 0.6 mM-1 s-1 for dAMP (pH 8.0, 30°C) [Paenarthrobacter aurescens]; 1.1 mM-1 s-1 for dADP (pH 8.0, 30°C) [Cytophaga hutchinsonii]; 1.4 mM-1 s-1 for GDP (pH 8.0, 30°C) [Cytophaga hutchinsonii]; 1.6 mM-1 s-1 for dAMP (pH 8.0, 30°C) [Cytophaga hutchinsonii]; 2 mM-1 s-1 for ADP (pH 8.0, 30°C) [Deinococcus radiodurans]; 2.2 mM-1 s-1 for GMP (pH 8.0, 30°C) [Cytophaga hutchinsonii]; 5 mM-1 s-1 for dADP (pH 8.0, 30°C) [Paenarthrobacter aurescens]; 24 mM-1 s-1 for ADP (pH 8.0, 30°C) [Paenarthrobacter aurescens]; 26 mM-1 s-1 for AMP (pH 8.0, 30°C) [Paenarthrobacter aurescens]; 27 mM-1 s-1 for ADP (pH 8.0, 30°C) [Cytophaga hutchinsonii]; 27 mM-1 s-1 for AMP (pH 8.0, 30°C) [Cytophaga hutchinsonii]; 100 mM-1 s-1 for (phosphate)n+1 (pH 8.0, 30°C, cosubstrate: ADP) [Cytophaga hutchinsonii]; 350 mM-1 s-1 for AMP (pH 8.0, 30°C) [Deinococcus radiodurans]; 500 mM-1 s-1 for (phosphate)n+1 (pH 8.0, 30°C, cosubstrate: ADP) [Paenarthrobacter aurescens]; 10200 mM-1 s-1 for (phosphate)n+1 (pH 8.0, 30°C, cosubstrate: ADP) [Deinococcus radiodurans]
Crystal structure: sitting-drop vapor-diffusion method at 18°C [Sinorhizobium meliloti, Deinococcus radiodurans, Paenarthrobacter aurescens]; sitting-drop vapor-diffusion method at 18°C, crystal structures of CHU0107 in complex with AMP, ADP, or guanosine 5'-tetraphosphate. The structures of CHU0107-inhibitor complexes reveales at least two binding pockets for aryl phosphonate inhibitors [Cytophaga hutchinsonii]
Names used: AAur2811 [Paenarthrobacter aurescens]; CHU0107 [Cytophaga hutchinsonii]; DR0132 [Deinococcus radiodurans]; PPK2 [Sinorhizobium meliloti, Cytophaga hutchinsonii, Deinococcus radiodurans, Paenarthrobacter aurescens]; SMc02148 [Sinorhizobium meliloti]

Sun, X.; Niu, H.; Song, J.; Jiang, D.; Leng, J.; Zhuang, W.; Chen, Y.; Liu, D.; Ying, H. Preparation of a copper polyphosphate kinase hybrid nanoflower and its application in ADP regeneration from AMP (2020), ACS omega, 5, 9991-9998 .
Organisms: Arthrobacter sp.
Application: industry (copper polyphosphate kinase hybrid nanoflower (ArPPK2-Cu3(PO4)2ยท3H2O nanoflower) has an application potential in industrial catalytic processes that are coupled with ADP-dependent enzymes)
Names used: polyphosphate kinase 2; PPK2

Kulmer, S.; Gutmann, A.; Lemmerer, M.; Nidetzky, B. Biocatalytic cascade of polyphosphate kinase and sucrose synthase for synthesis of nucleotide-activated derivatives of glucose (2017), Adv. Synth. Catal., 359, 292-301 .
Organisms: Acinetobacter johnsonii, Meiothermus ruber, Meiothermus ruber ATCC 35948
Protein: pap (Q83XD3) [Acinetobacter johnsonii]; K649_10090 (M9XB82) [Meiothermus ruber, Meiothermus ruber ATCC 35948]
Cloning: expression in Escherichia coli [Acinetobacter johnsonii, Meiothermus ruber]
Application: synthesis (a biocatalytic cascade of polyphosphate kinase and sucrose synthase is developed for synthesis of nucleotide-activated derivatives of glucose) [Acinetobacter johnsonii, Meiothermus ruber]
Names used: AjPPK [Acinetobacter johnsonii]; GmSuSy [Meiothermus ruber]

Cao, H.; Li, C.; Zhao, J.; Wang, F.; Tan, T.; Liu, L. Enzymatic production of glutathione coupling with an ATP regeneration system based on polyphosphate kinase (2018), Appl. Biochem. Biotechnol., 185, 385-395 .
Organisms: Corynebacterium glutamicum, Corynebacterium glutamicum ATCC 13032
Protein: ppk2B (Q8NM65) [Corynebacterium glutamicum, Corynebacterium glutamicum ATCC 13032]
Substrates and products: ADP + hexametaphosphate -> ATP + ? [Corynebacterium glutamicum, Corynebacterium glutamicum ATCC 13032]
KM: 29.39 mM for Hexametaphosphate (pH 8.0, 30°C) [Corynebacterium glutamicum]
Cloning: expression in Escherichia coli TOP10 cells [Corynebacterium glutamicum]
Application: synthesis (enzymatic production of glutathione coupling with an ATP regeneration system based on polyphosphate kinase) [Corynebacterium glutamicum]
Names used: PPK2 [Corynebacterium glutamicum]

Motomura, K.; Hirota, R.; Okada, M.; Ikeda, T.; Ishida, T.; Kuroda, A. A new subfamily of polyphosphate kinase 2 (class III PPK2) catalyzes both nucleoside monophosphate phosphorylation and nucleoside diphosphate phosphorylation (2014), Appl. Environ. Microbiol., 80, 2602-2608 .
Organisms: Meiothermus ruber, Meiothermus ruber NBRC 106122
Protein: K649_10090 (M9XB82) (cf. EC 2.7.4.1) [Meiothermus ruber, Meiothermus ruber NBRC 106122]
Substrates and products: ADP + (phosphate)n+1 <=> ATP + (phosphate)n (enzyme prefers polyphosphate of 25 to 50 in chain length) [Meiothermus ruber, Meiothermus ruber NBRC 106122]; AMP + (phosphate)n+2 <=> ATP + (phosphate)n [Meiothermus ruber, Meiothermus ruber NBRC 106122]; ATP + (phosphate)n <=> ADP + (phosphate)n+1 [Meiothermus ruber, Meiothermus ruber NBRC 106122]; enzyme is able to use nucleoside diphosphates ADP, GDP, CDP, and UDP [Meiothermus ruber, Meiothermus ruber NBRC 106122]
Metals and ions: Mg2+ (Mn2+ is preferred over Mg2+) [Meiothermus ruber]; Mn2+ (Mn2+ is preferred over Mg2+) [Meiothermus ruber]
Specific activity: 1.8 µmol/min/mg (substrate ADP, pH 7, 70°C) [Meiothermus ruber]; 99.1 µmol/min/mg (substrate AMP, pH 7, 70°C) [Meiothermus ruber]
Variants: E126G (about 18% of wild-type activity with substrate AMP, about 40% of wild-type activity with ADP) [Meiothermus ruber]; E126N (about 5% of wild-type activity with substrate AMP, bout 15% of wild-type activity with ADP) [Meiothermus ruber]
Subunits: x * 32000, SDS-PAGE, x * 31600, calculated from sequence [Meiothermus ruber]
Temperature optimum: 60-70 °C [Meiothermus ruber]
Thermal stability: 70 °C (stable in the presence of both Mn2+ and polyphosphate but immediately loses its activity in the absence of either n2+ or polyphosphate) [Meiothermus ruber]
Names used: K649_10090 [Meiothermus ruber]; Mrub_2488 [Meiothermus ruber]

Cao, H.; Nie, K.; Li, C.; Xu, H.; Wang, F.; Tan, T.; Liu, L. Rational design of substrate binding pockets in polyphosphate kinase for use in cost-effective ATP-dependent cascade reactions (2017), Appl. Microbiol. Biotechnol., 101, 5325-5332 .
Organisms: Corynebacterium glutamicum, Sinorhizobium meliloti
Protein: R00507 (Q92SA6) [Sinorhizobium meliloti]
Natural substrates and products: ADP + (phosphate)n+1 <=> ATP + (phosphate)n (polyphosphate kinases (PPKs) catalyzes the polyP formation or ATP formation, to store energy or to regenerate ATP, respectively) [Corynebacterium glutamicum, Sinorhizobium meliloti]; ATP + (phosphate)n <=> ADP + (phosphate)n+1 (polyphosphate kinases (PPKs) catalyzes the polyP formation or ATP formation, to store energy or to regenerate ATP, respectively) [Corynebacterium glutamicum, Sinorhizobium meliloti]
Substrates and products: ADP + (phosphate)n+1 <=> ATP + (phosphate)n [Corynebacterium glutamicum, Sinorhizobium meliloti]; ADP + polyphosphate(4) -> ATP + polyphosphate(3) [Corynebacterium glutamicum]; ADP + polyphosphate(4) -> ATP + polyphosphate(3) (mutant enzyme H102K/A106E/V115T exhibits the capability to utilize polyP(4) as phosphate donor to synthesize ATP. The wild-type enzyme shows no activity with polyphosphate(4)) [Sinorhizobium meliloti]; ATP + (phosphate)n <=> ADP + (phosphate)n+1 [Corynebacterium glutamicum, Sinorhizobium meliloti]
Inhibitors (-): polyphosphate(4) (short polyphosphates inhibit the enzyme by blocking the ADP binding pocket) [Corynebacterium glutamicum, Sinorhizobium meliloti]
KM: 0.03 mM for ADP (pH 8.0, 30°C, wild-type enzyme) [Corynebacterium glutamicum]; 2.3 mM for ADP (pH 8.0, 30°C, mutant enzyme H102K/A106E/V115T) [Sinorhizobium meliloti]; 15.2 mM for polyphosphate(4) (pH 8.0, 30°C, wild-type enzyme) [Corynebacterium glutamicum]; 19 mM for polyphosphate(4) (pH 8.0, 30°C, mutant enzyme H102K/A106E/V115T) [Sinorhizobium meliloti]
kcat: 2.9 s-1 for ADP (pH 8.0, 30°C, mutant enzyme H102K/A106E/V115T) [Sinorhizobium meliloti]; 5.6 s-1 for polyphosphate(4) (pH 8.0, 30°C, wild-type enzyme) [Corynebacterium glutamicum]; 9.1 s-1 for ADP (pH 8.0, 30°C, wild-type enzyme) [Corynebacterium glutamicum]; 15 s-1 for polyphosphate(4) (pH 8.0, 30°C, mutant enzyme H102K/A106E/V115T) [Sinorhizobium meliloti]
kcat/KM: 0.37 mM-1 s-1 for polyphosphate(4) (pH 8.0, 30°C, wild-type enzyme) [Corynebacterium glutamicum]; 0.79 mM-1 s-1 for polyphosphate(4) (pH 8.0, 30°C, mutant enzyme H102K/A106E/V115T) [Sinorhizobium meliloti]; 1.26 mM-1 s-1 for ADP (pH 8.0, 30°C, mutant enzyme H102K/A106E/V115T) [Sinorhizobium meliloti]; 303.3 mM-1 s-1 for ADP (pH 8.0, 30°C, wild-type enzyme) [Corynebacterium glutamicum]
Function: physiological function (polyphosphate kinases catalyzes the polyphosphate formation or ATP formation, to store energy or to regenerate ATP, respectively) [Corynebacterium glutamicum, Sinorhizobium meliloti]
Variants: A106E (mutant enzyme does not show any detectable activity) [Sinorhizobium meliloti]; A106E/H102K (mutant enzyme does not show any detectable activity) [Sinorhizobium meliloti]; A106E/V115T (mutant enzyme does not show any detectable activity) [Sinorhizobium meliloti]; H102K (mutant enzyme does not show any detectable activity) [Sinorhizobium meliloti]; H102K/A106E/V115T (mutant enzyme H102K/A106E/V115T exhibits the capability to utilize polyP(4) as phosphate donor to synthesize ATP. The wild-type enzyme can not adopt polyphosphate(4)) [Sinorhizobium meliloti]; V115T (mutant enzyme does not show any detectable activity) [Sinorhizobium meliloti]; V115T/H102K (mutant enzyme does not show any detectable activity) [Sinorhizobium meliloti]
Subunits: dimer [Corynebacterium glutamicum, Sinorhizobium meliloti]
pH optimum: 8 (assay at) [Corynebacterium glutamicum, Sinorhizobium meliloti]
Temperature optimum: 30 °C (assay at) [Corynebacterium glutamicum, Sinorhizobium meliloti]
Names used: NCg12620 [Corynebacterium glutamicum]; SMc02148 [Sinorhizobium meliloti]

Shum, K.T.; Lui, E.L.; Wong, S.C.; Yeung, P.; Sam, L.; Wang, Y.; Watt, R.M.; Tanner, J.A. Aptamer-mediated inhibition of Mycobacterium tuberculosis polyphosphate kinase 2 (2011), Biochemistry, 50, 3261-3271 .
Organisms: Mycobacterium tuberculosis, Mycobacterium tuberculosis ATCC 25618
Protein: ppk2 (O05877) [Mycobacterium tuberculosis, Mycobacterium tuberculosis ATCC 25618]
Substrates and products: ADP + (phosphate)46 <=> ATP + (phosphate)45 [Mycobacterium tuberculosis, Mycobacterium tuberculosis ATCC 25618]; ADP + (phosphate)66 <=> ATP + (phosphate)65 [Mycobacterium tuberculosis, Mycobacterium tuberculosis ATCC 25618]; ATP + (phosphate)45 <=> ADP + (phosphate)46 [Mycobacterium tuberculosis, Mycobacterium tuberculosis ATCC 25618]; ATP + (phosphate)65 <=> ADP + (phosphate)66 [Mycobacterium tuberculosis, Mycobacterium tuberculosis ATCC 25618]
Inhibitors (-): G-quadruplex thrombin binding aptamer (binds to PPK2 with a KD of 870 nM, noncompetitive) [Mycobacterium tuberculosis]
IC50: 0.000039 mM for G-quadruplex thrombin binding aptamer (pH 8.5, temperature not specified in the publication) [Mycobacterium tuberculosis]
KM: 0.005 mM for (phosphate)45 (pH 8.5, temperature not specified in the publication) [Mycobacterium tuberculosis]; 0.0054 mM for (phosphate)65 (pH 8.5, temperature not specified in the publication) [Mycobacterium tuberculosis]; 0.006 mM for (phosphate)66 (pH 8.5, temperature not specified in the publication) [Mycobacterium tuberculosis]; 0.0063 mM for (phosphate)46 (pH 8.5, temperature not specified in the publication) [Mycobacterium tuberculosis]; 0.33 mM for ATP (pH 8.5, temperature not specified in the publication) [Mycobacterium tuberculosis]; 0.38 mM for ADP (pH 8.5, temperature not specified in the publication) [Mycobacterium tuberculosis]
kcat: 0.02 s-1 for (phosphate)65 (pH 8.5, temperature not specified in the publication) [Mycobacterium tuberculosis]; 0.02 s-1 for (phosphate)45 (pH 8.5, temperature not specified in the publication) [Mycobacterium tuberculosis]; 0.05 s-1 for ATP (pH 8.5, temperature not specified in the publication) [Mycobacterium tuberculosis]; 41.9 s-1 for ADP (pH 8.5, temperature not specified in the publication) [Mycobacterium tuberculosis]; 50 s-1 for (phosphate)66 (pH 8.5, temperature not specified in the publication) [Mycobacterium tuberculosis]; 53 s-1 for (phosphate)46 (pH 8.5, temperature not specified in the publication) [Mycobacterium tuberculosis]
kcat/KM: 0.15 mM-1 s-1 for ATP (pH 8.5, temperature not specified in the publication) [Mycobacterium tuberculosis]; 3.7 mM-1 s-1 for (phosphate)65 (pH 8.5, temperature not specified in the publication) [Mycobacterium tuberculosis]; 4 mM-1 s-1 for (phosphate)45 (pH 8.5, temperature not specified in the publication) [Mycobacterium tuberculosis]; 110 mM-1 s-1 for ADP (pH 8.5, temperature not specified in the publication) [Mycobacterium tuberculosis]; 8300 mM-1 s-1 for (phosphate)66 (pH 8.5, temperature not specified in the publication) [Mycobacterium tuberculosis]; 8400 mM-1 s-1 for (phosphate)46 (pH 8.5, temperature not specified in the publication) [Mycobacterium tuberculosis]
Application: analysis (enzyme-linked assay in which His-tagged PPK2 is immobilized on a plate and then biotinylated aptamer inhibitors are added) [Mycobacterium tuberculosis]

Batten, L.; Parnell, A.; Wells, N.; Murch, A.; Oyston, P.; Roach, P. Biochemical and structural characterization of polyphosphate kinase 2 from the intracellular pathogen Francisella tularensis (2016), Biosci. Rep., 36, e00294 .
Organisms: Francisella tularensis subsp. tularensis
Protein: FTT_1564 (Q5NEQ5) (cf. EC 2.7.4.34)
Substrates and products: ADP + (phosphate)n+1 <=> ATP + (phosphate)n; ATP + (phosphate)n <=> ADP + (phosphate)n+1; enzyme also accepts GDP, reaction of Ec 2.7.4.34. No substrates: CDP, UDP
Metals and ions: Mg2+ (optimum concentration 10 mM); Mn2+ (optimum concentration 1 mM)
KM: 0.372 mM for ATP (pH 8, 37°C); 0.546 mM for ADP (pH 8, 37°C)
kcat: 1.46 s-1 for ATP (pH 8, 37°C); 3.17 s-1 for ADP (pH 8, 37°C)
kcat/KM: 3.92 mM-1 s-1 for ATP (pH 8, 37°C); 5.788 mM-1 s-1 for ADP (pH 8, 37°C)
Specific activity: 0.25 µmol/min/mg (synthesis of ATP, pH 8, 37°C)
Function: physiological function (a PPK2 mutant strain shows significantly increased sensitivity to a range of antibiotics in a manner independent of the mode of action of the antibiotic)
pH optimum: 8
Crystal structure: structure to 2.23 resolution. The structure consists of a six-stranded parallel beta-sheet surrounded by 12 alpha-helices, with a high degree of similarity to other members of the PPK2 family
Cloning: expression in Escherichia coli
Names used: FTT_1564

Yang, S.; Fang, G.; Zhang, A.; Ruan, B.; Jiang, H.; Ding, S.; Liu, C.; Zhang, Y.; Jaha, N.; Hu, P.; Xu, Z.; Gao, Z.; Wang, J.; Qian, Q. Rice EARLY SENESCENCE 2, encoding an inositol polyphosphate kinase, is involved in leaf senescence (2020), BMC Plant Biol., 20, 393 .
Organisms: Oryza sativa Japonica Group, Oryza sativa Japonica Group cv. Wuyugeng 7
Natural substrates and products: ATP + (phosphate)n -> ADP + (phosphate)n+1 [Oryza sativa Japonica Group, Oryza sativa Japonica Group cv. Wuyugeng 7]
Function: malfunction (mutation of ES2/OsIPK2 gene results to increased H2O2 and malondialdehyde content and catalase (CAT), superoxide dismutase (SOD), peroxidase (POD) and ascorbate peroxidase (APX) activity, and to reduced chlorophyll and Net photosynthetic rate, which eventually leads to leaf senescence and reduced rice yield) [Oryza sativa Japonica Group]; physiological function (the ES2 gene, encoding an inositol polyphosphate kinase localized in the nucleus and plasma membrane of cells, is essential for leaf senescence in rice) [Oryza sativa Japonica Group]
Localisation: nucleus [Oryza sativa Japonica Group]; plasma membrane [Oryza sativa Japonica Group]
Source tissue: leaf [Oryza sativa Japonica Group]
Names used: ES2 [Oryza sativa Japonica Group]; OsIPK2 [Oryza sativa Japonica Group]

Burda-Grabowska, M.; Macegoniuk, K.; Flick, R.; Nocek, B.; Joachimiak, A.; Yakunin, A.; Mucha, A.; Berlicki, A. Bisphosphonic acids and related compounds as inhibitors of nucleotide- and polyphosphate-processing enzymes A PPK1 and PPK2 case study (2019), Chem. Biol. Drug Des., 93, 1197-1206 .
Organisms: Cytophaga hutchinsonii, Cytophaga hutchinsonii DSM 1761, Escherichia coli
Protein: A0A6N4SMB5 [Cytophaga hutchinsonii, Cytophaga hutchinsonii DSM 1761]; ppk (P0A7B1) [Escherichia coli]
Substrates and products: [phosphate](n+1) + ADP -> [phosphate](n) + ATP [Escherichia coli, Cytophaga hutchinsonii, Cytophaga hutchinsonii DSM 1761]
Inhibitors (-): (2-anilinoethane-1,1-diyl)bis(phosphonic acid) [Cytophaga hutchinsonii, Escherichia coli]; (2E)-2-[(4-nitrophenyl)methylidene]-4,4-diphosphonobutanoic acid [Cytophaga hutchinsonii, Escherichia coli]; screening of low-molecular-weight organophosphorus inhibitors against polyphosphate kinases from Cytophaga hutchinsonii and Escherichia coli. For Cytophaga hutchinsonii PPK2, almost all active inhibitors belong to N-substituted alpha-aminobisphosphonic acids preferentially possessing an additional basic function [Cytophaga hutchinsonii]; screening of low-molecular-weight organophosphorus inhibitors against polyphosphate kinases from Cytophaga hutchinsonii and Escherichia coli. For Escherichia coli PPK1, only individual compounds with a distinct scaffold and functional group arrangement show potency [Escherichia coli]; [(2,3-dichloroanilino)methylene]bis(phosphonic acid) [Cytophaga hutchinsonii]; [(3,5-dichloroanilino)methylene]bis(phosphonic acid) [Cytophaga hutchinsonii]; [(3-aminoanilino)methylene]bis(phosphonic acid) [Cytophaga hutchinsonii, Escherichia coli]; [(3-carbamimidamidoanilino)methylene]bis(phosphonic acid) [Cytophaga hutchinsonii, Escherichia coli]; [(4-benzylanilino)methylene]bis(phosphonic acid) [Cytophaga hutchinsonii]; [2-(2,3-dichlorophenyl)-1-hydroxyethane-1,1-diyl]bis(phosphonic acid) [Escherichia coli]; [2-(3,4-dichlorophenyl)-1-hydroxyethane-1,1-diyl]bis(phosphonic acid) [Cytophaga hutchinsonii, Escherichia coli]; [2-(3-chloroanilino)ethane-1,1-diyl]bis(phosphonic acid) [Cytophaga hutchinsonii, Escherichia coli]; [2-(3-nitroanilino)ethane-1,1-diyl]bis(phosphonic acid) [Cytophaga hutchinsonii]; [2-[(1-amino-2-methylbutyl)(hydroxy)phosphoryl]ethyl]phosphonic acid [Cytophaga hutchinsonii, Escherichia coli]
IC50: 0.058 mM for [(3-carbamimidamidoanilino)methylene]bis(phosphonic acid) (pH 8, temperature not specified in the publication) [Cytophaga hutchinsonii]; 0.058 mM for [2-(3,4-dichlorophenyl)-1-hydroxyethane-1,1-diyl]bis(phosphonic acid) (pH 8, temperature not specified in the publication) [Escherichia coli]; 0.06 mM for [(4-benzylanilino)methylene]bis(phosphonic acid) (pH 8, temperature not specified in the publication) [Cytophaga hutchinsonii]; 0.064 mM for (2-anilinoethane-1,1-diyl)bis(phosphonic acid) (pH 8, temperature not specified in the publication) [Escherichia coli]; 0.071 mM for [(3-aminoanilino)methylene]bis(phosphonic acid) (pH 8, temperature not specified in the publication) [Cytophaga hutchinsonii]; 0.085 mM for (2E)-2-[(4-nitrophenyl)methylidene]-4,4-diphosphonobutanoic acid (pH 8, temperature not specified in the publication) [Cytophaga hutchinsonii]; 0.085 mM for [2-[(1-amino-2-methylbutyl)(hydroxy)phosphoryl]ethyl]phosphonic acid (pH 8, temperature not specified in the publication) [Escherichia coli]; 0.103 mM for [(3-aminoanilino)methylene]bis(phosphonic acid) (pH 8, temperature not specified in the publication) [Escherichia coli]; 0.107 mM for [2-(3-nitroanilino)ethane-1,1-diyl]bis(phosphonic acid) (pH 8, temperature not specified in the publication) [Cytophaga hutchinsonii]; 0.147 mM for [2-(3-chloroanilino)ethane-1,1-diyl]bis(phosphonic acid) (pH 8, temperature not specified in the publication) [Cytophaga hutchinsonii]; 0.184 mM for [2-(3,4-dichlorophenyl)-1-hydroxyethane-1,1-diyl]bis(phosphonic acid) (pH 8, temperature not specified in the publication) [Cytophaga hutchinsonii]; 0.216 mM for [(3,5-dichloroanilino)methylene]bis(phosphonic acid) (pH 8, temperature not specified in the publication) [Cytophaga hutchinsonii]; 0.262 mM for [(2,3-dichloroanilino)methylene]bis(phosphonic acid) (pH 8, temperature not specified in the publication) [Cytophaga hutchinsonii]; 0.269 mM for [2-(3,4-dichlorophenyl)-1-hydroxyethane-1,1-diyl]bis(phosphonic acid) (pH 8, temperature not specified in the publication) [Cytophaga hutchinsonii]; 0.354 mM for [2-[(1-amino-2-methylbutyl)(hydroxy)phosphoryl]ethyl]phosphonic acid (pH 8, temperature not specified in the publication) [Cytophaga hutchinsonii]; 0.468 mM for [(3-carbamimidamidoanilino)methylene]bis(phosphonic acid) (pH 8, temperature not specified in the publication) [Escherichia coli]; 0.645 mM for [2-(2,3-dichlorophenyl)-1-hydroxyethane-1,1-diyl]bis(phosphonic acid) (pH 8, temperature not specified in the publication) [Escherichia coli]; 0.752 mM for (2E)-2-[(4-nitrophenyl)methylidene]-4,4-diphosphonobutanoic acid (pH 8, temperature not specified in the publication) [Escherichia coli]; 0.935 mM for [2-(3-chloroanilino)ethane-1,1-diyl]bis(phosphonic acid) (pH 8, temperature not specified in the publication) [Escherichia coli]; 0.975 mM for (2-anilinoethane-1,1-diyl)bis(phosphonic acid) (pH 8, temperature not specified in the publication) [Cytophaga hutchinsonii]
Names used: CHU_0107 [Cytophaga hutchinsonii]; PPK1 [Escherichia coli]

Mordhorst, S.; Singh, J.; Mohr, M.K.F.; Hinkelmann, R.; Keppler, M.; Jessen, H.J.; Andexer, J.N. Several polyphosphate kinase 2 enzymes catalyse the production of adenosine 5-polyphosphates (2019), ChemBioChem, 20, 1019-1022 .
Organisms: Acinetobacter johnsonii, Francisella tularensis, Francisella tularensis Schu 4, Meiothermus ruber, Meiothermus ruber H328, Sinorhizobium meliloti
Protein: pap (Q83XD3) (PKK2 class II enzyme) [Acinetobacter johnsonii]; FTT_1564 (Q5NEQ5) (PKK2 class I enzyme) [Francisella tularensis, Francisella tularensis Schu 4]; A0A806DL21 (PKK2 class III enzyme) [Meiothermus ruber, Meiothermus ruber H328]; R00507 (Q92SA6) (PKK2 class I enzyme) [Sinorhizobium meliloti]
Substrates and products: ADP + (phosphate)n+1 <=> ATP + (phosphate)n [Sinorhizobium meliloti, Acinetobacter johnsonii, Meiothermus ruber, Francisella tularensis, Meiothermus ruber H328, Francisella tularensis Schu 4]; AMP + (phosphate)n+1 <=> ADP + (phosphate)n [Francisella tularensis, Francisella tularensis Schu 4]; enzyme additionally displays adenylate kinase activity in both reaction directions [Sinorhizobium meliloti, Acinetobacter johnsonii, Meiothermus ruber, Francisella tularensis, Meiothermus ruber H328, Francisella tularensis Schu 4]
Function: physiological function (besides adenosine 5'-triphosphate, PPK2s also catalyses the synthesis of highly phosphorylated nucleotides in vitro, such as adenosine 5'-tetraphosphate and adenosine 5'-pentaphosphate) [Sinorhizobium meliloti, Acinetobacter johnsonii, Meiothermus ruber, Francisella tularensis]
Names used: FTT_1564 [Acinetobacter johnsonii, Francisella tularensis]; MrH2468 [Meiothermus ruber]; SMc02148 [Sinorhizobium meliloti]

Gautam, L.K.; Sharma, P.; Capalash, N. Bacterial polyphosphate kinases revisited role in pathogenesis and therapeutic potential (2019), Curr. Drug Targets, 20, 292-301 .
Organisms: Bacillus cereus, Escherichia coli, Escherichia coli K1 (RS218), Francisella tularensis, Helicobacter pylori, Neisseria meningitidis, Porphyromonas gingivalis, Proteus mirabilis, Pseudomonas aeruginosa, Salmonella enterica subsp. enterica serovar Typhimurium
Function: drug target (the absence of a polyphosphate kinase orthologue in humans makes it a potential drug target) [Salmonella enterica subsp. enterica serovar Typhimurium, Escherichia coli, Pseudomonas aeruginosa, Neisseria meningitidis, Bacillus cereus, Proteus mirabilis, Helicobacter pylori, Porphyromonas gingivalis, Francisella tularensis]; malfunction (polyphosphate kinase deletion causes decreased resistance to oxidative, heat and hyperosmotic stress, attenuated swarming and biofilm formation, increased production of prolyl isomerase, phosphotransferase and peptidoglycan synthase repressor proteins) [Proteus mirabilis]; malfunction (polyphosphate kinase deletion causes decreased virulence and low invasiveness) [Salmonella enterica subsp. enterica serovar Typhimurium]; malfunction (polyphosphate kinase deletion causes loss of biofilm formation on polyvinyl chloride (PVC) or borosilicate) [Porphyromonas gingivalis]; malfunction (polyphosphate kinase deletion decreases sporulation, motility and biofilm formation) [Bacillus cereus]; malfunction (polyphosphate kinase deletion increases sensitivity to H2O2 and reduces polyphosphate accumulation. Polyphosphate kinase deletion upregulates fermentation, aerobic and anaerobic respiration, enhances catalase and Clp protease activity, down-regulates ATP-dependent RNA helicase, DNA polymerase III and pyruvate kinase I) [Escherichia coli]; malfunction (polyphosphate kinase ppk1 deletion causes loss of virulence and biofilm formation, impaired motility and increased susceptibility to antibiotics. Polyphosphate kinase ppk2 deletion causes increased susceptibility to antibiotics) [Pseudomonas aeruginosa]; malfunction (polyphosphate kinase ppk1 deletion causes low polyphosphate accumulation, loss of virulence, reduced colonization in mice and decreased motility) [Helicobacter pylori]; malfunction (polyphosphate kinase ppk1 deletion causes poor survival during osmotic shock and acid challenge) [Escherichia coli]; malfunction (polyphosphate kinase ppk1 deletion increases serum sensitivity) [Neisseria meningitidis]; malfunction (polyphosphate kinase ppk2 deletion causes increased sensitivity to antibiotics) [Francisella tularensis]; physiological function (the enzyme has wide distribution among pathogens and is involved in promoting pathogenesis, stress management and susceptibility to antibiotics) [Salmonella enterica subsp. enterica serovar Typhimurium, Escherichia coli, Pseudomonas aeruginosa, Neisseria meningitidis, Bacillus cereus, Proteus mirabilis, Helicobacter pylori, Porphyromonas gingivalis, Francisella tularensis]
Names used: PPK [Salmonella enterica subsp. enterica serovar Typhimurium, Proteus mirabilis, Porphyromonas gingivalis]; PPK1 [Escherichia coli, Pseudomonas aeruginosa, Neisseria meningitidis, Helicobacter pylori]; PPK2 [Pseudomonas aeruginosa, Francisella tularensis]

Kamatani, S.; Takegawa, K.; Kimura, Y. Catalytic activity profile of polyphosphate kinase 1 from Myxococcus xanthus (2018), Curr. Microbiol., 75, 379-385 .
Organisms: Myxococcus xanthus, Myxococcus xanthus DK 1622
Protein: ppk (Q1DG84) [Myxococcus xanthus, Myxococcus xanthus DK 1622]
Natural substrates and products: ADP + (phosphate)n+1 <=> ATP + (phosphate)n (when Ppk1 from Myxococcus xanthus is incubated with 0.2 mM polyP60-70 and 1 mM ATP or ADP, the rate of ATP synthesis is approximately 1.5-fold higher than that of polyP synthesis. If in the same reaction the proportion of ADP in the ATP/ADP mixture exceeds one-third, the equilibrium shifts to ATP synthesis, suggesting that the enzyme preferentially catalyzed ATP formation) [Myxococcus xanthus, Myxococcus xanthus DK 1622]; ATP + (phosphate)n <=> ADP + (phosphate)n+1 (when Ppk1 from Myxococcus xanthus is incubated with 0.2 mM polyP60-70 and 1 mM ATP or ADP, the rate of ATP synthesis is approximately 1.5-fold higher than that of polyP synthesis. If in the same reaction the proportion of ADP in the ATP/ADP mixture exceeds one-third, the equilibrium shifts to ATP synthesis, suggesting that the enzyme preferentially catalyzes ATP formation) [Myxococcus xanthus, Myxococcus xanthus DK 1622]
Substrates and products: ADP + (phosphate)n+1 <=> ATP + (phosphate)n (when Ppk1 from Myxococcus xanthus is incubated with 0.2 mM polyP60-70 and 1 mM ATP or ADP, the rate of ATP synthesis is approximately 1.5fold higher than that of polyP synthesis. If in the same reaction the proportion of ADP in the ATP/ADP mixture exceeds one-third, the equilibrium shifts to ATP synthesis. GTP and GDP are not recognized as substrates) [Myxococcus xanthus, Myxococcus xanthus DK 1622]; ATP + (phosphate)n <=> ADP + (phosphate)n+1 (when Ppk1 from Myxococcus xanthus is incubated with 0.2 mM polyP60-70 and 1 mM ATP or ADP, the rate of ATP synthesis is approximately 1.5fold higher than that of polyP synthesis. If in the same reaction the proportion of ADP in the ATP/ADP mixture exceeds one-third, the equilibrium shifts to ATP synthesis. GTP and GDP are not recognized as substrates) [Myxococcus xanthus, Myxococcus xanthus DK 1622]; in the absence of polyP, the enzyme (Ppk1) generates ATP and AMP from ADP, and ADP from ATP and AMP, suggesting that the enzyme catalyzes the transfer of a phosphate group between ADP molecules yielding ATP and AMP, thus exhibiting adenylate kinase activity [Myxococcus xanthus, Myxococcus xanthus DK 1622]
Metals and ions: Ca2+ (partially active in the presence of 5 mM Ca2+, 25% compared to activity with 5 mM Mg2+) [Myxococcus xanthus]; Co2+ (partially active in the presence of 5 mM Co2+, 23% compared to activity with 5 mM Mg2+) [Myxococcus xanthus]; Mg2+ (the enzyme requires Mg2+ or Mn2+ for maximum activity. Optimal concentration for polyphosphate synthesis is between 1 and 2.5 mM) [Myxococcus xanthus]; Mn2+ (the enzyme requires Mg2+ or Mn2+ for maximum activity. Optimal concentration for polyphosphate synthesis is 1 mM) [Myxococcus xanthus]; Zn2+ (partially active in the presence of 5 mM Zn2+, 21% compared to activity with 5 mM Mg2+) [Myxococcus xanthus]
KM: 0.32 mM for ADP (pH 8.0, 37°C) [Myxococcus xanthus]; 1.23 mM for ATP (pH 8.0, 37°C) [Myxococcus xanthus]
kcat: 0.56 s-1 for ATP (pH 8.0, 37°C) [Myxococcus xanthus]; 0.58 s-1 for ADP (pH 8.0, 37°C) [Myxococcus xanthus]
kcat/KM: 0.46 mM-1 s-1 for ATP (pH 8.0, 37°C) [Myxococcus xanthus]; 1.81 mM-1 s-1 for ADP (pH 8.0, 37°C) [Myxococcus xanthus]
Molecular weight: 80400 Da (calculated from sequence) [Myxococcus xanthus]; 82000 Da (SDS-PAGE) [Myxococcus xanthus]
pH optimum: 8-9 [Myxococcus xanthus]
Temperature optimum: 37 °C [Myxococcus xanthus]
Temperature range: 20-50 °C (20°C: about 40% of maximal activity, 50°C: about 65% of maximal activity) [Myxococcus xanthus]
Names used: MXAN_0056 [Myxococcus xanthus]; polyphosphate kinase 1 [Myxococcus xanthus]; PPK1 [Myxococcus xanthus]